# CLP1
Organism: Homo sapiens

Complexes listed under this subunit:
CFII complex: PCF11, CLP1 [ComplexPortal, SIGNOR, SPIKE, hu.MAP, hu.MAP2; PMID 35177536, 14755292]
RNA endonuclease (SEN2deltaEx8, SEN54, CLP1): TSEN54, TSEN2, CLP1 [CORUM, Compleat; PMID 15109492]
tRNA splicing endonuclease: TSEN54, TSEN2, TSEN15, CLP1, TSEN34 [CORUM, Compleat, ComplexPortal, PDB; PMID 34584079, 24766809, 15109492, 14755292, 17495927; PDB:8hmy, PDB:8hmz]